Regulon: uvrY regulon
Species: Escherichia coli K-12 MG1655
Database: CoryneRegNet 7
Regulator gene: b1914, DNA-binding transcriptional activator UvrY

Activated targets (3):
- luxS (b2687), S-ribosylhomocysteine lyase: experimental (RegulonDB)
- uhpT (b3666), hexose-6-phosphate:phosphate antiporter: experimental (RegulonDB)
- ydeP (b1501), putative oxidoreductase YdeP: experimental (RegulonDB)
